Curated chemical-gene interactions, Comparative Toxicogenomics Database (part 5 of 50)
Organism: Mus musculus

- Niclosamide inhibits the reaction [the compound results in increased secretion of CCL2 protein] (PMID 24561310)
- Nicotine inhibits the reaction [the compound results in increased expression of CCL2 mRNA] (PMID 22093924)
- Nicotine inhibits the reaction [the compound results in increased secretion of CCL2 protein] (PMID 22093924)
- nitazoxanide inhibits the reaction [the compound results in increased expression of CCL2 mRNA] (PMID 38663798)
- notoginsenoside R1 inhibits the reaction [the compound results in increased expression of CCL2 mRNA] (PMID 25472953)
- notoginsenoside R1 inhibits the reaction [the compound results in increased expression of CCL2 protein] (PMID 23170834)
- NR1H4 gene mutant form promotes the reaction [the compound results in increased expression of CCL2 mRNA] (PMID 22135065)
- [Ozone co-treated with the compound] results in increased expression of CCL2 mRNA (PMID 38749002)
- PARP1 gene mutant form inhibits the reaction [the compound results in increased expression of CCL2 mRNA] (PMID 17438151)
- Particulate Matter inhibits the reaction [the compound results in increased expression of CCL2 mRNA] (PMID 17076685)
- Particulate Matter inhibits the reaction [the compound results in increased expression of CCL2 protein] (PMID 17076685)
- PF 3845 inhibits the reaction [the compound results in increased expression of CCL2 mRNA] (PMID 31121907)
- phenethyl isothiocyanate inhibits the reaction [the compound results in increased expression of CCL2 mRNA] (PMID 20423518)
- pirinixic acid inhibits the reaction [the compound results in increased expression of CCL2 mRNA] (PMID 16306350)
- pitavastatin inhibits the reaction [the compound results in increased expression of CCL2 mRNA] (PMID 18323514)
- Plant Extracts inhibits the reaction [the compound results in increased secretion of CCL2 protein] (PMID 31306686)
- PPARA affects the reaction [the compound results in increased expression of CCL2 protein] (PMID 21262334)
- Pravastatin inhibits the reaction [the compound results in increased expression of CCL2 mRNA] (PMID 18323514)
- [procyanidin B3 co-treated with Eicosapentaenoic Acid] inhibits the reaction [the compound results in increased expression of CCL2 mRNA] (PMID 22169119)
- procyanidin B3 inhibits the reaction [the compound results in increased expression of CCL2 mRNA] (PMID 22169119)
- protocatechuic acid inhibits the reaction [the compound results in increased secretion of CCL2 protein] (PMID 31306686)
- protosappanin A inhibits the reaction [the compound results in increased expression of CCL2 mRNA] (PMID 28991528)
- pyrazolanthrone inhibits the reaction [the compound results in increased expression of CCL2 mRNA] (PMID 20712904)
- pyrrolidine dithiocarbamic acid inhibits the reaction [the compound results in increased expression of CCL2 mRNA] (PMID 22225513)
- pyrrolidine dithiocarbamic acid inhibits the reaction [the compound results in increased expression of CCL2 protein] (PMID 18500357)
- Quercetin inhibits the reaction [the compound results in increased expression of CCL2 mRNA] (PMID 22210036)
- Quercetin inhibits the reaction [the compound results in increased secretion of CCL2 protein] (PMID 22869926)
- resolvin D1 inhibits the reaction [the compound results in increased secretion of CCL2 protein] (PMID 21724996)
- resolvin D2 inhibits the reaction [the compound results in increased secretion of CCL2 protein] (PMID 21724996)
- Resveratrol inhibits the reaction [the compound results in increased expression of CCL2 mRNA] (PMID 19293636, 20712904)
- Resveratrol inhibits the reaction [the compound results in increased expression of CCL2 protein] (PMID 19279313, 19293636, 20712904)
- Resveratrol inhibits the reaction [the compound results in increased secretion of CCL2 protein] (PMID 22118570)
- RHBDF2 affects the reaction [4-hydroxyisoleucine inhibits the reaction [the compound results in increased secretion of CCL2 protein]] (PMID 33298044)
- rhoifolin inhibits the reaction [the compound results in increased expression of CCL2 mRNA] (PMID 32617861)
- SB 203580 inhibits the reaction [the compound results in increased expression of CCL2 mRNA] (PMID 20712904)
- [Shiga Toxin 2 co-treated with the compound] results in increased expression of CCL2 mRNA (PMID 21731756)
- [Silicon Dioxide co-treated with the compound] results in increased secretion of CCL2 protein (PMID 22273745)
- Silymarin inhibits the reaction [[the compound co-treated with Galactosamine] results in increased expression of CCL2 protein] (PMID 35691465)
- sodium arsenite promotes the reaction [the compound results in increased expression of CCL2 mRNA] (PMID 30635848)
- t-butyloxycarbonyl-methionyl-leucyl-phenylalanine inhibits the reaction [resolvin D1 inhibits the reaction [the compound results in increased secretion of CCL2 protein]] (PMID 21724996)
- terameprocol inhibits the reaction [the compound promotes the reaction [RELA protein binds to CCL2 promoter]] (PMID 21138578)
- terameprocol inhibits the reaction [the compound results in increased expression of CCL2 mRNA] (PMID 19133137, 21138578)
- terameprocol inhibits the reaction [the compound results in increased expression of CCL2 protein] (PMID 19133137, 21138578)
- Titanium promotes the reaction [the compound results in increased expression of CCL2 mRNA] (PMID 20682337, 25446332)
- Titanium promotes the reaction [the compound results in increased expression of CCL2 protein] (PMID 25446332)
- tizoxanide inhibits the reaction [the compound results in increased expression of CCL2 mRNA] (PMID 38663798)
- Tosylphenylalanyl Chloromethyl Ketone inhibits the reaction [the compound results in increased expression of CCL2 protein] (PMID 18706406)
- trans-sodium crocetinate inhibits the reaction [the compound results in increased expression of CCL2 mRNA] (PMID 21925167)
- triptolide promotes the reaction [the compound results in increased expression of CCL2 mRNA] (PMID 30633930)
- Ursodeoxycholic Acid analog inhibits the reaction [[Galactosamine co-treated with the compound] results in increased expression of CCL2 mRNA] (PMID 21146893)
- Ursodeoxycholic Acid analog inhibits the reaction [[Galactosamine co-treated with the compound] results in increased secretion of CCL2 protein] (PMID 21146893)
- Vehicle Emissions inhibits the reaction [the compound results in increased expression of CCL2 mRNA] (PMID 17076685)
- Vehicle Emissions inhibits the reaction [the compound results in increased expression of CCL2 protein] (PMID 17076685)
- Wortmannin inhibits the reaction [the compound results in increased expression of CCL2 mRNA] (PMID 22225513)
- ZFP36 mutant form inhibits the reaction [the compound results in increased expression of CCL2 mRNA] (PMID 22093924)
- Zinc Oxide promotes the reaction [the compound results in increased secretion of CCL2 protein] (PMID 31804693)
- zinc protoporphyrin inhibits the reaction [8-oxoberberine inhibits the reaction [[the compound co-treated with Galactosamine] results in increased expression of CCL2 protein]] (PMID 35691465)
- GSR protein affects the reaction [the compound results in increased expression of CCL20 mRNA] (PMID 37510359)
- the compound inhibits the reaction [HDAC1 protein binds to CCL20 promoter] (PMID 26259605)
- [Tetrachlorodibenzodioxin co-treated with the compound] results in increased expression of CCL20 mRNA (PMID 26259605)
- (+)-JQ1 compound inhibits the reaction [the compound results in increased expression of CCL22 mRNA] (PMID 26582142)
- 3,4-dihydroxybenzohydroxamic acid inhibits the reaction [the compound results in increased expression of CCL3 mRNA] (PMID 25843059)
- [3-methylquercetin co-treated with the compound] affects the expression of CCL3 mRNA (PMID 20579867)
- 5-aminoisoquinolinone inhibits the reaction [the compound results in increased secretion of CCL3 protein] (PMID 27984176)
- astragalin inhibits the reaction [the compound results in increased expression of CCL3 mRNA] (PMID 22210036)
- bardoxolone methyl inhibits the reaction [the compound results in increased expression of and results in increased secretion of CCL3 protein] (PMID 26918785)
- Cathelicidins inhibits the reaction [[Shiga Toxin 2 co-treated with the compound] results in increased expression of CCL3 mRNA] (PMID 21731756)
- coagulin-L inhibits the reaction [the compound results in increased expression of CCL3 protein] (PMID 27568862)
- cordycepin inhibits the reaction [the compound results in increased expression of CCL3 mRNA] (PMID 21607289)
- Cyclic AMP inhibits the reaction [the compound results in increased secretion of CCL3 protein] (PMID 9863660)
- Dexamethasone inhibits the reaction [the compound results in increased expression of CCL3 mRNA] (PMID 16880258)
- Dexamethasone inhibits the reaction [the compound results in increased expression of CCL3 protein] (PMID 27568862)
- Dinoprostone inhibits the reaction [the compound results in increased secretion of CCL3 protein] (PMID 9863660)
- DUSP1 gene mutant form inhibits the reaction [Dexamethasone inhibits the reaction [the compound results in increased expression of CCL3 mRNA]] (PMID 16880258)
- Epinephrine inhibits the reaction [the compound results in increased expression of CCL3 mRNA] (PMID 9863660)
- Epinephrine inhibits the reaction [the compound results in increased secretion of CCL3 protein] (PMID 9863660)
- IL6 protein affects the reaction [the compound results in increased secretion of CCL3 protein] (PMID 15804595)
- Isoproterenol inhibits the reaction [the compound results in increased secretion of CCL3 protein] (PMID 9863660)
- the compound results in increased expression of and results in increased secretion of CCL3 protein (PMID 26918785)
- luteolin 3'-glucuronide inhibits the reaction [the compound results in increased expression of CCL3 mRNA] (PMID 27170112)
- luteolin-7-O-glucuronide inhibits the reaction [the compound results in increased expression of CCL3 mRNA] (PMID 27170112)
- methyldithiocarbamate inhibits the reaction [the compound results in increased secretion of CCL3 protein] (PMID 19339665, 24056979)
- Niclosamide inhibits the reaction [the compound results in increased secretion of CCL3 protein] (PMID 24561310)
- Norepinephrine inhibits the reaction [the compound results in increased expression of CCL3 mRNA] (PMID 9863660)
- Norepinephrine inhibits the reaction [the compound results in increased secretion of CCL3 protein] (PMID 9863660)
- N-(oxo-5,6-dihydrophenanthridin-2-yl)-N,N-dimethylacetamide hydrochloride inhibits the reaction [the compound results in increased expression of CCL3 protein] (PMID 11818323)
- N-(oxo-5,6-dihydrophenanthridin-2-yl)-N,N-dimethylacetamide hydrochloride inhibits the reaction [the compound results in increased secretion of CCL3 protein] (PMID 27984176)
- PARP1 protein affects the reaction [the compound results in increased expression of CCL3 protein] (PMID 11818323)
- PARP1 protein affects the reaction [the compound results in increased secretion of CCL3 protein] (PMID 27984176)
- Propranolol inhibits the reaction [Norepinephrine inhibits the reaction [the compound results in increased secretion of CCL3 protein]] (PMID 9863660)
- Propranolol promotes the reaction [the compound results in increased secretion of CCL3 protein] (PMID 9863660)
- [Quercetin co-treated with the compound] affects the expression of CCL3 mRNA (PMID 20579867)
- Quercetin inhibits the reaction [the compound results in increased expression of CCL3 mRNA] (PMID 22210036)
- Resveratrol inhibits the reaction [the compound results in increased expression of CCL3 protein] (PMID 21284090)
- Rolipram inhibits the reaction [the compound results in increased expression of CCL3 mRNA] (PMID 9863660)
- Rolipram inhibits the reaction [the compound results in increased secretion of CCL3 protein] (PMID 9863660)
- [Shiga Toxin 2 co-treated with the compound] results in increased expression of CCL3 mRNA (PMID 21731756)
- terameprocol affects the reaction [the compound results in increased expression of CCL3 protein] (PMID 19133137)
- bardoxolone methyl inhibits the reaction [the compound results in increased expression of and results in increased secretion of CCL4 protein] (PMID 26918785)
- Indirubin E804 inhibits the reaction [the compound results in increased expression of CCL4 mRNA] (PMID 23107598)
- (+)-JQ1 compound inhibits the reaction [the compound results in increased expression of CCL4 mRNA] (PMID 25890327)
- the compound inhibits the reaction [Indirubin E804 results in increased expression of CCL4 mRNA] (PMID 23107598)
- the compound results in increased expression of and results in increased secretion of CCL4 protein (PMID 26918785)
- 2-(4-morpholinyl)-8-phenyl-4H-1-benzopyran-4-one inhibits the reaction [the compound results in increased expression of CCL5 mRNA] (PMID 22225513)
- 3-(4-methylphenylsulfonyl)-2-propenenitrile inhibits the reaction [the compound results in increased expression of CCL5 mRNA] (PMID 22225513)
- 4-hydroxy-2-nonenal inhibits the reaction [the compound results in increased expression of CCL5 mRNA] (PMID 19627980)
- 4-hydroxy-2-nonenal inhibits the reaction [the compound results in increased expression of CCL5 protein] (PMID 19627980)
- alpha-cyano-(3,4-dihydroxy)-N-benzylcinnamide inhibits the reaction [the compound results in increased expression of CCL5 mRNA] (PMID 22225513)
- bardoxolone methyl inhibits the reaction [the compound results in increased expression of and results in increased secretion of CCL5 protein] (PMID 26918785)
- Cathelicidins inhibits the reaction [[Shiga Toxin 2 co-treated with the compound] results in increased expression of CCL5 mRNA] (PMID 21731756)
- ethyl 6-(N-(2-chloro-4-fluorophenyl)sulfamoyl)cyclohex-1-ene-1-carboxylate inhibits the reaction [the compound results in increased expression of CCL5 mRNA] (PMID 23958496)
- [Galactosamine co-treated with the compound] results in increased expression of CCL5 mRNA (PMID 21146893)
- [Galactosamine co-treated with the compound] results in increased secretion of CCL5 protein (PMID 21146893)
- IL6 protein affects the reaction [the compound results in increased secretion of CCL5 protein] (PMID 15804595)
- (+)-JQ1 compound inhibits the reaction [the compound results in increased expression of CCL5 mRNA] (PMID 26582142)
- jujuboside A affects the reaction [[Midazolam co-treated with the compound] affects the expression of CCL5 mRNA] (PMID 37330271)
- [the compound co-treated with IFNG protein] results in increased expression of CCL5 mRNA (PMID 29730267)
- [the compound co-treated with IFNG protein] results in increased expression of CCL5 protein (PMID 15135318)
- the compound inhibits the reaction [the compound results in increased expression of CCL5 mRNA] (PMID 25780039)
- the compound promotes the reaction [RELA protein binds to CCL5 promoter] (PMID 21138578)
- the compound results in increased expression of and results in increased secretion of CCL5 protein (PMID 26918785)
- luteolin 3'-glucuronide inhibits the reaction [the compound results in increased expression of CCL5 mRNA] (PMID 27170112)
- luteolin-7-O-glucuronide inhibits the reaction [the compound results in increased expression of CCL5 mRNA] (PMID 27170112)
- mangiferin inhibits the reaction [[the compound co-treated with IFNG protein] results in increased expression of CCL5 protein] (PMID 15135318)
- Melatonin inhibits the reaction [the compound results in increased expression of CCL5 mRNA] (PMID 22225513)
- [Midazolam co-treated with the compound] affects the expression of CCL5 mRNA (PMID 37330271)
- Niclosamide inhibits the reaction [the compound results in increased secretion of CCL5 protein] (PMID 24561310)
- [procyanidin B3 co-treated with Eicosapentaenoic Acid] inhibits the reaction [the compound results in increased expression of CCL5 mRNA] (PMID 22169119)
- pyrrolidine dithiocarbamic acid inhibits the reaction [the compound results in increased expression of CCL5 mRNA] (PMID 22225513)
- [Shiga Toxin 2 co-treated with the compound] results in increased expression of CCL5 mRNA (PMID 21731756)
- terameprocol inhibits the reaction [the compound promotes the reaction [RELA protein binds to CCL5 promoter]] (PMID 21138578)
- trametinib promotes the reaction [the compound results in increased expression of CCL5 mRNA] (PMID 25780039)
- Ursodeoxycholic Acid analog inhibits the reaction [[Galactosamine co-treated with the compound] results in increased expression of CCL5 mRNA] (PMID 21146893)
- Ursodeoxycholic Acid analog inhibits the reaction [[Galactosamine co-treated with the compound] results in increased secretion of CCL5 protein] (PMID 21146893)
- Wortmannin inhibits the reaction [the compound results in increased expression of CCL5 mRNA] (PMID 22225513)
- cypermethrin promotes the reaction [the compound results in increased expression of CCL7 mRNA] (PMID 29471534)
- (+)-JQ1 compound inhibits the reaction [the compound results in increased expression of CCL7 mRNA] (PMID 25890327)
- [procyanidin B3 co-treated with Eicosapentaenoic Acid] inhibits the reaction [the compound results in increased expression of CCL7 mRNA] (PMID 22169119)
- Dexamethasone inhibits the reaction [the compound results in increased expression of CCL8 mRNA] (PMID 22185406)
- Quercetin inhibits the reaction [the compound results in increased expression of CCL8 mRNA] (PMID 22185406)
- tocotrienol, delta inhibits the reaction [the compound results in increased expression of CCL8 mRNA] (PMID 22185406)
- 2-(4-morpholinyl)-8-phenyl-4H-1-benzopyran-4-one inhibits the reaction [the compound results in increased expression of CCL9 mRNA] (PMID 22225513)
- 3-(4-methylphenylsulfonyl)-2-propenenitrile inhibits the reaction [the compound results in increased expression of CCL9 mRNA] (PMID 22225513)
- alpha-cyano-(3,4-dihydroxy)-N-benzylcinnamide inhibits the reaction [the compound results in increased expression of CCL9 mRNA] (PMID 22225513)
- Melatonin inhibits the reaction [the compound results in increased expression of CCL9 mRNA] (PMID 22225513)
- pyrrolidine dithiocarbamic acid inhibits the reaction [the compound results in increased expression of CCL9 mRNA] (PMID 22225513)
- Wortmannin inhibits the reaction [the compound results in increased expression of CCL9 mRNA] (PMID 22225513)
- aristolochic acid I inhibits the reaction [[the compound co-treated with IFNG protein] results in decreased expression of CCN2 protein] (PMID 24412304)
- [the compound co-treated with IFNG protein] results in decreased expression of CCN2 protein (PMID 24412304)
- [[[the compound co-treated with IFNG protein] results in increased expression of NOS2 protein] which results in increased abundance of Nitric Oxide] which results in decreased expression of CCN2 protein (PMID 24412304)
- the compound promotes the reaction [Indirubin E804 results in decreased expression of CCNC mRNA] (PMID 23107598)
- the compound inhibits the reaction [Indirubin E804 results in decreased expression of CCND1 mRNA] (PMID 23107598)
- Quercetin inhibits the reaction [the compound results in increased expression of CCND2 mRNA] (PMID 22185406)
- tocotrienol, delta inhibits the reaction [the compound results in increased expression of CCND2 mRNA] (PMID 22185406)
- the compound inhibits the reaction [Indirubin E804 results in increased expression of CCNG1 mRNA] (PMID 23107598)
- CCR5 gene mutant form promotes the reaction [the compound results in increased expression of IL1B protein] (PMID 26055553)
- CCR5 gene mutant form promotes the reaction [the compound results in increased expression of IL6 protein] (PMID 26055553)
- CCR5 gene mutant form promotes the reaction [the compound results in increased expression of TNF protein] (PMID 26055553)
- CCR5 gene mutant form results in increased susceptibility to the compound (PMID 26055553)
- [CCR5 gene mutant form results in increased susceptibility to the compound] which results in increased expression of ICAM1 protein (PMID 26055553)
- cobaltiprotoporphyrin inhibits the reaction [the compound results in increased expression of CCR7 mRNA] (PMID 33049506)
- genipin inhibits the reaction [the compound results in increased expression of CCR7 mRNA] (PMID 22687549)
- [sodium arsenite results in increased abundance of Arsenic] inhibits the reaction [the compound results in increased expression of CCR7 mRNA] (PMID 33049506)
- tricarbonyldichlororuthenium (II) dimer inhibits the reaction [the compound results in increased expression of CCR7 mRNA] (PMID 33049506)
- zinc protoporphyrin inhibits the reaction [the compound results in increased expression of CCR7 mRNA] (PMID 33049506)
- genipin inhibits the reaction [the compound results in increased expression of CCRL2 mRNA] (PMID 22687549)
- Estradiol promotes the reaction [the compound results in increased expression of CD109 mRNA] (PMID 16977382)
- [2,4,5,2',4',5'-hexachlorobiphenyl co-treated with PCB 180 co-treated with 2,4,5,2',5'-pentachlorobiphenyl] inhibits the reaction [the compound results in increased expression of CD14 mRNA] (PMID 26141388)
- [2,4,5,2',4',5'-hexachlorobiphenyl co-treated with PCB 180] inhibits the reaction [the compound results in increased expression of CD14 mRNA] (PMID 26141388)
- 2,4,5,2',4',5'-hexachlorobiphenyl inhibits the reaction [the compound results in increased expression of CD14 mRNA] (PMID 26141388)
- [2,4,5,2',5'-pentachlorobiphenyl co-treated with 2,4,5,2',4',5'-hexachlorobiphenyl] inhibits the reaction [the compound results in increased expression of CD14 mRNA] (PMID 26141388)
- [2,4,5,2',5'-pentachlorobiphenyl co-treated with PCB 180] inhibits the reaction [the compound results in increased expression of CD14 mRNA] (PMID 26141388)
- 2,4,5,2',5'-pentachlorobiphenyl inhibits the reaction [the compound results in increased expression of CD14 mRNA] (PMID 26141388)
- [Aflatoxin B1 co-treated with aflatoxin B2] inhibits the reaction [the compound results in increased expression of CD14 protein] (PMID 22445859)
- CD14 protein affects the reaction [the compound results in increased expression of IL12A mRNA] (PMID 11123339)
- CD14 protein affects the reaction [the compound results in increased expression of IL12B mRNA] (PMID 11123339)
- CD14 protein affects the reaction [the compound results in increased expression of PTGS2 mRNA] (PMID 11123339)
- CD14 protein affects the reaction [the compound results in increased phosphorylation of MAPK1 protein] (PMID 11123339)
- CD14 protein affects the reaction [the compound results in increased phosphorylation of MAPK3 protein] (PMID 11123339)
- CD14 protein affects the reaction [the compound results in increased phosphorylation of MAPK8 protein] (PMID 11123339)
- CD14 protein affects the susceptibility to the compound (PMID 11581577)
- CD14 protein results in increased susceptibility to the compound (PMID 21266194)
- [CD14 protein results in increased susceptibility to the compound] which affects the susceptibility to Ethanol (PMID 21266194)
- genipin inhibits the reaction [the compound results in increased expression of CD14 mRNA] (PMID 22687549)
- glutamyl-(2-(((3,4-dihydro-2,5,7,8-tetramethyl-2-(4,8,12-trimethyltridecyl)-2H-1-benzopyran-6-yl)oxy)carbonyl)-3-((2-(1H-indol-3-yl)ethyl)amino)-3-oxopropyl)-cysteinyl-glycine sodium salt inhibits the reaction [the compound results in increased localization of CD14 protein] (PMID 21276822)
- [the compound co-treated with CD14 protein] results in increased phosphorylation of RELA protein (PMID 28411859)
- [the compound co-treated with CD14 protein] results in increased secretion of IL6 protein (PMID 28411859)
- the compound promotes the reaction [CD14 protein binds to TLR4 protein] (PMID 23000519)
- the compound promotes the reaction [LPAR1 protein binds to CD14 protein] (PMID 21821728)
- methyl-beta-cyclodextrin inhibits the reaction [the compound promotes the reaction [LPAR1 protein binds to CD14 protein]] (PMID 21821728)
- PCB 180 inhibits the reaction [the compound results in increased expression of CD14 mRNA] (PMID 26141388)
- protosappanin A inhibits the reaction [the compound promotes the reaction [CD14 protein binds to TLR4 protein]] (PMID 23000519)
- baicalein inhibits the reaction [the compound results in decreased expression of CD163 mRNA] (PMID 38664950)
- bisphenol A inhibits the reaction [[the compound co-treated with IFNG protein] results in increased expression of CD163 mRNA] (PMID 29718165)
- [the compound co-treated with IFNG protein] results in increased expression of CD163 mRNA (PMID 29718165)
- mono-(2-ethylhexyl)phthalate inhibits the reaction [[the compound co-treated with IFNG protein] results in increased expression of CD163 mRNA] (PMID 29718165)
- [bisphenol A affects the susceptibility to [the compound co-treated with IFNG protein]] which results in decreased expression of CD36 mRNA (PMID 29718165)
- bisphenol A inhibits the reaction [[the compound co-treated with IFNG protein] results in increased expression of CD36 mRNA] (PMID 29718165)
- Decitabine inhibits the reaction [[bisphenol A affects the susceptibility to [the compound co-treated with IFNG protein]] which results in decreased expression of CD36 mRNA] (PMID 29718165)
- Diethylhexyl Phthalate inhibits the reaction [[the compound co-treated with IFNG protein] results in increased expression of CD36 mRNA] (PMID 29718165)
- [the compound co-treated with IFNG protein] results in increased expression of CD36 mRNA (PMID 29718165)
- [LLY-507 affects the susceptibility to [the compound co-treated with IFNG protein]] which results in decreased expression of CD36 mRNA (PMID 29718165)
- Melatonin inhibits the reaction [the compound results in increased expression of CD36 mRNA] (PMID 21689150)
- mono-(2-ethylhexyl)phthalate inhibits the reaction [[the compound co-treated with IFNG protein] results in increased expression of CD36 mRNA] (PMID 29718165)
- pyrazolanthrone inhibits the reaction [the compound results in decreased expression of CD36 mRNA] (PMID 21873422)
- [SMYD2 mRNA affects the susceptibility to [the compound co-treated with IFNG protein]] which results in increased expression of CD36 mRNA (PMID 29718165)
- trichostatin A inhibits the reaction [[bisphenol A affects the susceptibility to [the compound co-treated with IFNG protein]] which results in decreased expression of CD36 mRNA] (PMID 29718165)
- 3,4-dihydroxybenzohydroxamic acid inhibits the reaction [the compound results in increased expression of CD40 mRNA] (PMID 25843059)
- 4-cresol sulfate inhibits the reaction [the compound results in increased expression of CD40 protein] (PMID 26784855)
- daidzein inhibits the reaction [the compound results in increased expression of CD40 protein] (PMID 21945492)
- Dexamethasone inhibits the reaction [the compound results in increased expression of CD40 mRNA] (PMID 22185406)
- Estradiol promotes the reaction [the compound results in increased expression of CD40 protein] (PMID 28811679)
- genipin inhibits the reaction [the compound results in increased expression of CD40 mRNA] (PMID 22687549)
- indirubin-3'-monoxime inhibits the reaction [the compound results in increased expression of CD40 protein] (PMID 21948866)
- indole-3-carbinol inhibits the reaction [the compound results in increased expression of CD40 protein] (PMID 21948866)
- [the compound co-treated with CSF2 protein] results in increased expression of CD40 protein (PMID 17512567)
- [the compound co-treated with indirubin-3'-monoxime] results in decreased expression of CD40 protein (PMID 21948866)
- [the compound co-treated with indole-3-carbinol] results in decreased expression of CD40 protein (PMID 21948866)
- [the compound co-treated with lead acetate co-treated with CSF2 protein] results in increased expression of CD40 protein (PMID 17512567)
- methyldithiocarbamate inhibits the reaction [the compound results in increased expression of CD40 mRNA] (PMID 24056979)
- Niclosamide inhibits the reaction [the compound affects the expression of CD40 protein] (PMID 24561310)
- phenethyl isothiocyanate inhibits the reaction [the compound results in increased expression of CD40 mRNA] (PMID 20423518)
- Quercetin inhibits the reaction [the compound results in increased expression of CD40 mRNA] (PMID 22185406)
- Raloxifene Hydrochloride inhibits the reaction [the compound results in increased expression of CD40 protein] (PMID 16081843)
- [sodium arsenite results in increased abundance of Arsenic] inhibits the reaction [the compound results in increased expression of CD40 mRNA] (PMID 33049506)
- [sodium arsenite results in increased abundance of Arsenic] inhibits the reaction [the compound results in increased expression of CD40 protein] (PMID 33049506)
- tocotrienol, delta inhibits the reaction [the compound results in increased expression of CD40 mRNA] (PMID 22185406)
- tricarbonyldichlororuthenium (II) dimer inhibits the reaction [the compound results in increased expression of CD40 mRNA] (PMID 33049506)
- zinc protoporphyrin inhibits the reaction [the compound results in increased expression of CD40 mRNA] (PMID 33049506)
- Clopidogrel inhibits the reaction [the compound results in increased expression of CD40LG protein] (PMID 30537341)
- methyldithiocarbamate inhibits the reaction [the compound results in decreased expression of CD55 mRNA] (PMID 24056979)
- Dexamethasone inhibits the reaction [the compound results in increased expression of CD69 mRNA] (PMID 22185406)
- hydroquinone inhibits the reaction [the compound results in increased expression of CD69 protein] (PMID 20054000)
- Quercetin inhibits the reaction [the compound results in increased expression of CD69 mRNA] (PMID 22185406)

Compound: Lipopolysaccharides (MeSH D008070)
